Text mining of the figure suggests these Homo sapiens genes: LRP6, LRP11, ACSL1, ACLY, PANK3, ACOX1, EGFL8, FASN, PISD, PDPR, PDK4, GLS2

Caption: MiR-103/107 and PANKs may constitute coordinated transcription units with synergistic cellular effects concerning cellular acetyl-CoA levels and other metabolic pathway elements. A. A diagram shows a metabolic pathway that has been previously determined, along with some of the metabolic nodes which are predicted to be inhibited (red) or stimulated (green; through decrease of inhibitory targets) by miR-103/7. MiR-107 may be stimulated coordinately with PANK1. B. Like PANKs, miR-103/7 may function to increase cellular acetyl-CoA levels, and miR-103/7 may also inhibit the synthesis and metabolism of cellular lipids.
Paper: Energizing miRNA research: a review of the role of miRNAs in lipid metabolism, with a prediction that miR-103/107 regulates human metabolic pathways. Bernard R. Wilfred, et al. Mol Genet Metab. ;91(3):209-217. PMC1978064, Figure 4
Pathway figure: MiR-103/107 and PANKs may constitute coordinated transcription units with synergistic cellular effects concerning cellular acetyl-CoA levels and other metabolic pathway elements
